# Levomepromazine
KEGG drug group DG00868

## Class
- Neuropsychiatric agent
- DG01478  Dopamine antagonist
- DG01474  Dopamine D2-receptor antagonist
- DG03200  Antipsychotic agent
- DG01905  Phenothiazine antipsychotics

## Members
- D00403  Methotrimeprazine (USP); Levomepromazine (USAN/INN)
- D01520  Levomepromazine hydrochloride (JAN/USAN)
- D02248  Levomepromazine maleate (JP19/USAN)  <JP>

## Comment
- ATC code: N05AA02
